microRNA: hsa-miR-152-3p
Species: Homo sapiens
Database: DIANA-TarBase

Experimentally supported targets (255):
ABCA1, ABI1, ACACA, ACLY, ADORA2B, AGO2, AKAP13, ALDOA, AMMECR1, AMPD3, ANKRD44, AP3B1, ARFGEF1, ARHGAP18, ARHGAP35, ARL6IP1, ASPH, ATP2B4, ATP8A1, ATP8B2, ATXN10, B2M, BBS2, BCL2L11, BEX1,
BMP2K, BNIP2, BTBD3, BTRC, C1GALT1, C6orf62, CALR, CAND1, CAST, CCDC28A, CCND2, CCNI, CDK1, CDKN1A, CDKN1B, CDV3, CENPP, CHMP3, CIAO2B, CLN6, CMTR2, CNOT1, CNOT4, CNTN4, COL6A3,
COLGALT1, COQ9, CTSA, CTSC, CYTH3, CYYR1, DCP1A, DENND1B, DHCR24, DLGAP1, DNAJC3, DNMT1, DSTYK, DUSP5, DYNC1H1, DYNC2H1, DYRK1B, ELL, ELMOD2, ELOA, ELOVL5, EPAS1, EPS15, FAM168B, FARSB,
FGF2, FLNA, FXR1, FZD6, GAB1, GMFB, GNAI1, HCCS, HCFC2, HECTD1, HIVEP2, HNRNPM, HSP90B1, HSPH1, HTRA2, IARS1, IFI30, IFT172, IL6ST, ILK, IPO5, IQGAP1, ITGA5, ITGB8, ITPK1,
IVNS1ABP, JARID2, KAT14, KCNMA1, KDELR2, KDM3B, KIF2C, KLF4, LDLR, LEMD2, LGALS8, LIPA, LMNA, LPP, LRPPRC, LRRC8B, MAP3K9, MARCHF7, MARCKS, MAST4, MCM3AP, MED14, MEGF8, MLLT10, MLYCD,
MOB1A, MOK, MPDZ, MRPS30, MRPS7, NAA38, NCEH1, NCKAP1, NCLN, NDUFA10, NFAT5, NFIX, NFKB1, NFYA, NPAT, NPTN, NR1D2, NRP1, NSMF, NUP155, OAT, OPA1, PANK3, PAPSS1, PAPSS2,
PATL1, PBXIP1, PDCD6IP, PDE4DIP, PDK4, PGAP4, PHAX, PHF20, PHIP, PHKA1, PHLDA1, PICALM, PLAGL1, PNPLA2, PNPLA6, POMGNT2, PPIF, PPM1A, PRELID3B, PREPL, PRKAR1A, PRNP, PSAP, PTPN1, PTPN14,
PTPRA, PTPRG, PUM2, R3HCC1L, RAB34, RAB6A, RASSF8, RC3H1, RC3H2, REEP5, RELCH, RICTOR, RIPK4, RMDN3, RNF103, RNF125, RO60, ROCK1, RSBN1L, RTN4, SAMD12, SAMD15, SASH1, SBF2, SEC23A,
SEC31A, SERPINE1, SESN2, SKIC2, SLC16A9, SLC39A6, SLC7A5, SLK, SMAP1, SNRK, SNX25, SNX7, SPIRE1, SPTAN1, SRP68, SSH2, STX11, STX6, SUCO, SUPT20H, SZRD1, TASOR, TBL1XR1, TCTN1, TET2,
TLR7, TMEM170A, TMEM214, TMEM9B, TRAK2, TSPYL1, TTBK2, TUBB2A, TXNDC15, UBAP2L, UBE2D3, USP7, USP9X, UVRAG, VEGFA, VPS37A, WBP1L, WTAP, XRN1, YES1, YTHDF3, YWHAB, ZBTB35, ZBTB8A, ZDHHC17,
ZFYVE26, ZNF239, ZNF460, ZNF638, ZNFX1
